Organism: Cereibacter sphaeroides (strain ATCC 17023 / DSM 158 / JCM 6121 / CCUG 31486 / LMG 2827 / NBRC 12203 / NCIMB 8253 / ATH 2.4.1.) (Rhodobacter sphaeroides)

Sub-pathway: phosphatidylglycerol from CDP-diacylglycerol
Step 1 of 2: CDP-diacylglycerol--glycerol-3-phosphate 3-phosphatidyltransferase, gene pgsA (RHOS4_26890), UniProt Q3IYX7, EC 2.7.8.5
  a CDP-1,2-diacyl-sn-glycerol + sn-glycerol 3-phosphate = a 1,2-diacyl-sn-glycero-3-phospho-(1'-sn-glycero-3'-phosphate) + CMP + H(+) [RHEA:12593]
  Location: Cell membrane; Multi-pass membrane protein
  Function: This protein catalyzes the committed step to the synthesis of the acidic phospholipids.

Pathway: phosphatidylglycerol biosynthesis (phospholipid metabolism) in Cereibacter sphaeroides (strain ATCC 17023 / DSM 158 / JCM 6121 / CCUG 31486 / LMG 2827 / NBRC 12203 / NCIMB 8253 / ATH 2.4.1.) (Rhodobacter sphaeroides).
